Gluconeogenesis in Bordetella avium (strain 197N)

Class: Carbohydrate biosynthesis

Member: Fructose-1,6-bisphosphatase class 1, gene fbp (BAV2158), UniProt Q2KZ46, EC 3.1.3.11
  beta-D-fructose 1,6-bisphosphate + H2O = beta-D-fructose 6-phosphate + phosphate [RHEA:11064]
  Cofactors: Mg(2+)
  Location: Cytoplasm
  Evidence for the pathway: by sequence model
Member: Phosphoenolpyruvate carboxykinase [GTP], gene pckG (BAV1626), UniProt Q2L1L0, EC 4.1.1.32
  oxaloacetate + GTP = phosphoenolpyruvate + GDP + CO2 [RHEA:10388]
  Cofactors: Mn(2+)
  Location: Cytoplasm
  Function: Catalyzes the conversion of oxaloacetate (OAA) to phosphoenolpyruvate (PEP), the rate-limiting step in the metabolic pathway that produces glucose from lactate and other precursors derived from the citric acid cycle.
  Evidence for the pathway: by sequence model
Member: Glucose-6-phosphate isomerase, gene pgi (BAV0519), UniProt Q2KYE9, EC 5.3.1.9
  alpha-D-glucose 6-phosphate = beta-D-fructose 6-phosphate [RHEA:11816]
  Location: Cytoplasm
  Evidence for the pathway: by sequence model
